# Jasmone <=> (Z,S)-Jasmolone
KEGG reaction R13649

Equation
Jasmone <=> (Z,S)-Jasmolone

Substrate-product pairs
* Jasmone / (Z,S)-Jasmolone (RC00723)

Pathways
* alpha-Linolenic acid metabolism (map00592)
* Biosynthesis of secondary metabolites (map01110)

Orthologs
* jasmone hydroxylase (CYP71AT148, JMH, K29093)

Comment
* jasmone hydroxylase
* unclear reaction

References
* Li W et al. Jasmone Hydroxylase, a Key Enzyme in the Synthesis of the Alcohol Moiety of Pyrethrin Insecticides. Plant Physiol 177:1498-1509 (2018) PMID:29967096
